Pathway figure: Major steroidogenic pathways in the three zones of the human adrenal cortex
Paper: The Molecular Biology, Biochemistry, and Physiology of Human Steroidogenesis and Its Disorders. Walter L. Miller, et al. Endocr Rev. 2011 Feb;32(1):81-151. PMC3365799, F13
Text mining of the figure suggests these Homo sapiens genes: POR, SULT2A1, PAPSS2

Caption: Major steroidogenic pathways in the three zones of the human adrenal cortex. The conversion of cholesterol to pregnenolone by P450scc is common to all three zones. A, In the zona glomerulosa, 3βHSD2 converts pregnenolone to progesterone. P450c17 is absent, but P450c21 produces DOC, which is a substrate for P450c11AS. P450c11AS catalyzes 11-hydroxylation and two 18-oxygenations, which completes aldosterone synthesis. B, The zona fasciculata expresses P450c17, so pregnenolone is hydroxylated to 17α-hydroxypregnenolone (or progesterone to 17-OHP), but the zona fasciculata contains little cytochrome b5, minimizing the 17,20-lyase activity of P450c17, and little DHEA is produced. Instead, 3βHSD2 and P450c17 generate 17-OHP, the preferred substrate for P450c21, yielding 11-deoxycortisol. P450c11β, which is unique to the zona fasciculata, completes the synthesis of cortisol. Corticosterone is normally a minor product (dashed arrows) derived from a parallel pathway without the action of P450c17. C, The zona reticularis has large amounts of P450c17 and cytochrome b5 but little 3βHSD2, so that pregnenolone is sequentially oxidized to 17-hydroxypregnenolone and then DHEA. SULT2A1, using PAPS synthesized by PAPSS2 (see Section XVI), sulfates DHEA, and DHEAS is exported to the circulation. Testosterone synthesis is a very minor pathway (dashed arrows). [© R. J. Auchus.]
